REPIN1: innate immunity interactions
Curated in InnateDB. Organism: Homo sapiens.

- BMI1 interacts with REPIN1 (physical association). coimmunoprecipitation, epithelial cell, prostate gland, PMID 24457600; affinity chromatography technology, PMID 24457600
- RNF2 interacts with REPIN1 (physical association). anti bait coimmunoprecipitation, epithelial cell, prostate gland, PMID 24457600; affinity chromatography technology, PMID 24457600
- SUZ12 interacts with REPIN1 (physical association). anti bait coimmunoprecipitation, epithelial cell, prostate gland, PMID 24457600; affinity chromatography technology, PMID 24457600